(R)-carnitine (Homo sapiens): relations recorded in Recon X
These relations were computed from reaction records, so a cited paper may support only one of the underlying steps.

(R)-carnitine is produced from (2E)-hexadecenoylcarnitine; (9E)-octadec-9-enoylcarnitine; 2-oxoglutarate(2-) [PMID 9753662]; 3-hydroxydecanoylcarnitine [PMID 44]; 3-hydroxydodecanoylcarnitine [PMID 44]; 3-hydroxyhexadecanoylcarnitine [PMID 44]; 4-(trimethylammonio)butanoate [PMID 9753662]; Alpha-Linolenyl carnitine; Cervonyl carnitine [PMID 1528846, 1988962, 11274214]; Hexacosanoyl Carnitine; Nervonyl carnitine; O-acetyl-L-carnitine [PMID 3759988, 7829107, 11257506]; O-butanoylcarnitine [PMID 2005, 4475632, 5810070, 11356164, 12133002, 18175080 and 1 more]; O-heptadecanoylcarnitine [PMID 1528846, 1988962, 11274214]; O-octanoyl-L-carnitine [PMID 1735445, 1988962, 2355017, 6361812, 7892212, 20413428 and 1 more]; O-palmitoyl-L-carnitine [PMID 1528846, 1735445, 1988962, 2355017, 6361812, 7892212]; O-propanoylcarnitine [PMID 4475632, 5810070, 12133002]; Stearidonyl carnitine; Timnodonyl carnitine; coenzyme A(4-) [PMID 44, 2005, 1528846, 1735445, 1988962, 2355017 and 48 more]; dihomo-gamma-linolenyl carnitine; gamma-Linolenyl carnitine; stearoylcarnitine [PMID 1528846, 1988962]; tetracosatetraenoyl carnitine.
(R)-carnitine is used to produce (2E)-hexadecenoylcarnitine; (9E)-octadec-9-enoylcarnitine; 3-hydroxydecanoylcarnitine [PMID 44]; 3-hydroxydodecanoylcarnitine [PMID 44]; 3-hydroxyhexadecanoylcarnitine [PMID 44]; Alpha-Linolenyl carnitine; Cervonyl carnitine [PMID 1988962]; Hexacosanoyl Carnitine; Nervonyl carnitine; O-acetyl-L-carnitine [PMID 3759988, 7829107, 11257506]; O-butanoylcarnitine [PMID 2005, 4475632, 5810070, 11356164, 12133002, 18175080 and 1 more]; O-heptadecanoylcarnitine [PMID 1988962]; O-octanoyl-L-carnitine [PMID 1735445, 1988962, 2355017, 6361812, 7892212, 20413428 and 1 more]; O-palmitoyl-L-carnitine [PMID 1735445, 1988962, 2355017, 6361812, 7892212]; O-propanoylcarnitine [PMID 4475632, 5810070, 12133002]; Stearidonyl carnitine; Timnodonyl carnitine; coenzyme A(4-) [PMID 44, 2005, 1735445, 1988962, 2355017, 3759988 and 47 more]; dihomo-gamma-linolenyl carnitine; gamma-Linolenyl carnitine; stearoylcarnitine [PMID 1988962]; tetracosatetraenoyl carnitine.
(R)-carnitine reacts with (15Z)-tetracosenoyl-CoA; (4Z,7Z,10Z,13Z,16Z)-docosapentaenoyl-CoA; (4Z,7Z,10Z,13Z,16Z,19Z)-docosahexaenoyl-CoA [PMID 1988962]; (5Z,8Z,11Z,14Z,17Z)-icosapentaenoyl-CoA; (6Z,9Z,12Z,15Z)-octadecatetraenoyl-CoA; (6Z,9Z,12Z,15Z,18Z)-tetracosapentaenoyl-CoA; (7Z,10Z,13Z,16Z,19Z)-docosapentaenoyl-CoA; (9Z,12Z,15Z,18Z)-tetracosatetraenoyl-CoA; (9Z,12Z,15Z,18Z,21Z)-Tetracosaheptaenoyl-CoA; (E)-hexadec-2-enoyl-CoA(4-); (R)-3-hydroxybutanoyl-CoA(4-) [PMID 17442642]; (S)-3-hydroxydecanoyl-CoA [PMID 44]; (S)-3-hydroxylauroyl-CoA [PMID 44]; (S)-3-hydroxyoctadecanoyl-CoA [PMID 7977144]; (S)-3-hydroxypalmitoyl-CoA [PMID 44]; (S)-3-hydroxytetradecanoyl-CoA; 2-methylcrotonoyl-CoA(4-) [PMID 8930414, 14518824]; 3-hydroxyisovaleryl-CoA; acetyl-CoA(4-) [PMID 3759988, 7829107, 11257506]; adipoyl-CoA [PMID 15060085, 20560540]; all-cis-icosa-8,11,14-trienoyl-CoA; alpha-linolenoyl-CoA; arachidonoyl-CoA(4-) [PMID 1735445, 1988962, 2355017, 6361812, 7892212]; butyryl-CoA(4-) [PMID 2005, 4475632, 5810070, 11356164, 12133002, 18175080 and 1 more]; decanoyl-CoA(4-) [PMID 18075239, 18767270].
(R)-carnitine reacts with gamma-linolenoyl-CoA(4-); glutaryl-CoA(5-) [PMID 16602100]; hexacosanoyl-CoA; icosanoyl-CoA; isovaleryl-CoA(4-) [PMID 20591710, 20807522]; lauroyl-CoA(4-) [PMID 3955080, 9498103, 12828998]; malonyl-CoA(5-) [PMID 1735445, 1988962, 2355017, 6361812, 7892212, 12651823 and 1 more]; myristoyl-CoA(4-) [PMID 12403251, 15653102, 19137688]; octanoyl-CoA(4-) [PMID 1735445, 1988962, 2355017, 6361812, 7892212, 20413428 and 1 more]; palmitoleoyl-CoA(4-) [PMID 1735445, 1988962, 2355017, 6361812, 7892212]; palmitoyl-CoA(4-) [PMID 1735445, 1988962, 2355017, 6361812, 7892212]; propionyl-CoA(4-) [PMID 3759988, 4475632, 5810070, 7654220, 7829107, 11257506 and 2 more]; stearoyl-CoA(4-) [PMID 1988962]; succinyl-CoA(5-) [PMID 15060085, 20560540]; tetracosanoyl-CoA; trans-2-octadecenoyl-CoA; trans-dodec-2-enoyl-CoA(4-) [PMID 18678604]; trans-oct-2-enoyl-CoA.